5alpha-Cholestan-5alpha,6beta-diol (cpd16317) in ModelSEED biochemistry

formula C27H48O2, charge 0, mass 404.0; SMILES CC(C)CCC[C@@H](C)[C@H]1CC[C@H]2[C@@H]3C[C@@H](O)[C@@]4(O)CCCC[C@]4(C)[C@H]3CC[C@]12C; InChIKey HKHHYUSFWJROEJ-MYMLUCEJSA-N

KEGG C05424

Formed in:
- H2O + 5,6beta-Epoxy-5beta-cholestane <=> 5alpha-Cholestan-5alpha,6beta-diol (rxn11622, EC 3.3.2.-)
- H2O + 5,6alpha-Epoxy-5alpha-cholestane <=> 5alpha-Cholestan-5alpha,6beta-diol (rxn11623, EC 3.3.2.-)